Organism: Homo sapiens
Category: Metabolite Pathway / Drug Action

## Description
Pheniramine is a first-generation alkylamine H1-antihistamine. H1-antihistamines interfere with the agonist action of histamine at the H1 receptor and are administered to attenuate inflammatory process in order to treat conditions such as allergic rhinitis, allergic conjunctivitis, and urticaria. Reducing the activity of the NF-κB immune response transcription factor through the phospholipase C and the phosphatidylinositol (PIP2) signalling pathways also decreases antigen presentation and the expression of pro-inflammatory cytokines, cell adhesion molecules, and chemotactic factors. Furthermore, lowering calcium ion concentration leads to increased mast cell stability which reduces further histamine release. First-generation antihistamines readily cross the blood-brain barrier and cause sedation and other adverse central nervous system (CNS) effects (e.g. nervousness and insomnia). Second-generation antihistamines are more selective for H1-receptors of the peripheral nervous system (PNS) and do not cross the blood-brain barrier. Consequently, these newer drugs elicit fewer adverse drug reactions.

## Reactions and transport
1. Transport: Calcium [Endoplasmic Reticulum] => Calcium [Cytoplasm]; transporter: Inositol 1,4,5-trisphosphate receptor type 1 (ITPR1)
2. Histamine H1 receptor (Homo sapiens)_Gαq (Homo sapiens)_Guanosine diphosphate_Gβγ (Homo sapiens) (HRH1, GNAQ, GNB1, GNG2) => Histamine_Histamine H1 receptor (Homo sapiens) (HRH1) + Guanosine triphosphate_Gαq (Homo sapiens) (GNAQ) + Gβγ (GNB1, GNG2); in Cell Membrane
3. Water + phosphatidylinositol 4,5-bisphosphate => 1,2-diacyl-sn-glycerol + Inositol 1,4,5-trisphosphate; enzyme: 1-phosphatidylinositol 4,5-bisphosphate phosphodiesterase beta-1 (PLCB1); in Cell Membrane

## Regulation
[Guanosine triphosphate:Gαq] activates (+) Phospholipase C, beta 1
Histamine activates (+) [Histamine H1 receptor:Gαq:Guanosine diphosphate:Gβγ]
1,2-Diacyl-sn-glycerol activates (+) protein kinase C beta
Inositol 1,4,5-trisphosphate activates (+) Inositol 1,4,5-trisphosphate receptor type 1 (ITPR1)
protein kinase C beta activates (+) Nuclear factor NF-kappa-B p105 subunit (NFKB1)
Calcium activates (+) protein kinase C beta
Pheniramine inhibits (-) [Histamine:Histamine H1 receptor]

## Linked pathways
Mast Cells Release Histamine via Histamine

## Proteins
Gβ (GNB1, P62873); Protein kinase C beta type (PRKCB, P05771); Inositol 1,4,5-trisphosphate receptor type 1 (ITPR1, Q14643); Guanine nucleotide-binding protein G(q) subunit alpha (GNAQ, P50148); 1-phosphatidylinositol 4,5-bisphosphate phosphodiesterase beta-1 (PLCB1, Q9NQ66); Gγ (GNG2, P59768); Nuclear factor NF-kappa-B p105 subunit (NFKB1, P19838); Histamine H1 receptor (HRH1, P35367)

## Metabolites
1,2-diacyl-sn-glycerol; Calcium; Guanosine diphosphate; Guanosine triphosphate; Histamine; Inositol 1,4,5-trisphosphate; Pheniramine; Water; phosphatidylinositol 4,5-bisphosphate

## References
PMID 22035879, PMID 7913608, PMID 2174351, PMID 20436692, PMID 11118617, PMID 10760467, PMID 9628581, PMID 27108799, PMID 3095147, PMID 16710414, PMID 10833460, PMID 17974005

Pathway: Pheniramine H1-Antihistamine Action (SMP0056662, PW057580)